MNXR159714: Magnesium-protoporphyrin-IX 13-monomethyl ester,NADPH:oxygen oxidoreductase

Reaction: Divinylprotochlorophyllide a (MNXM147096) + 3 NADP(+) (MNXM5) + 5 H2O (WATER) = Magnesium protoporphyrin IX monomethyl ester (MNXM148334) + 3 O2 (MNXM735438) + 3 NADPH (MNXM738702)
Not balanced or not checked.

The same reaction in each source database:
- BiGG MPOXR_h (Magnesium-protoporphyrin-IX 13-monomethyl ester,NADPH:oxygen oxidoreductase): Divinylprotochlorophyllide a + 5 H2O H2O + 3 Nicotinamide adenine dinucleotide phosphate = 3 H+ + Magnesium protoporphyrin IX monomethyl ester + 3 Nicotinamide adenine dinucleotide phosphate - reduced + 3 O2 O2
